MNXR206661: reaction in the MetaNetX namespace

Reaction: 3alpha,7alpha,12alpha-trihydroxy-5beta-cholest-24-en-26-oyl-CoA (MNXM1103943) + H2O2 (MNXM732620) = 25(S)-trihydroxycoprostanoyl-CoA (MNXM1560366) + 4 H(+) (MNXM1) + O2 (MNXM735438)
Mass and charge balanced.

The same reaction in each source database:
- VMH RE3247M: O2 + 25(S)-trihydroxycoprostanoyl-CoA => Hydrogen peroxide + 3alpha,7alpha,12alpha-Trihydroxy-5beta-cholest-24-enoyl-CoA
- VMH RE3247X: O2 + 25(S)-trihydroxycoprostanoyl-CoA => Hydrogen peroxide + 3alpha,7alpha,12alpha-Trihydroxy-5beta-cholest-24-enoyl-CoA
